Organism: Arabidopsis thaliana
Source: AraCyc PMN 17

Reactions in order:
1. geranylgeranyl pyrophosphate + H2O => (6E,10E)-geranyllinalool + pyrophosphate (EC 4.2.3.144)
   enzyme: (E,E)-geranyllinalool synthase, encoded by AT1G61120; evidence: PMID 18398052. Note: (E,E)-geranyllinalool is a precursor to the volatile compound 4,8,12-trimethyl-1,3,7,11-tridecatetraene (4,8,12-trimethyltrideca-1,3,7,11-tetraene). TMTT is released by many plants in response to herbivory and may help to attract predators to combat the herbivores [PMID 18398052]. The transcript levels for this enzyme are increased in response to a herbivore challenge or a fungal elicitor. Jasmonate seems to be required for proper GES transcriptional responses, while ethylene and SA signaling do not appear to be involved [PMID 18398052]. In vitro, this diterpene synthase catalyzes the formation of geranyllinalool, and shows no activity with GPP or FPP. It has its highest activity with 10 mM Mg 2+ [PMID 18398052].
2. (6E,10E)-geranyllinalool + a reduced [NADPH-hemoprotein reductase] + dioxygen => (3E,7E)-4,8,12-trimethyltrideca-1,3,7,11-tetraene + but-3-en-2-one + an oxidized [NADPH-hemoprotein reductase] + H2O (EC 1.14.14.58)
   enzyme: TMTT synthase, encoded by CYP82G1 (AT3G25180); evidence: PMID 21088219, 11710601. Note: CYP82G1 is a member of the cytochrome p450 monooxygenase family of enzymes that appears to play an important role in volatile homoterpene production in Arabidopsis thaliana col, and more specifically, catalyzes the final step in the production of 4,8,12-trimethyl-1,3,7,11-tridecatetraene (TMTT) and (3E)-4,8-dimethylnona-1,3,7-triene (DMNT) [PMID 21088219]. The exact mechanism of enzyme action is still being investigated. It is possible that CYP82G1 may promote the direct transformation of (E,E)-geranyllinalool and (3R,6E)-nerolidol to TMTT and DMNT, respectively, with the concomittant release of but-1-en-3-one. But it is also possible that a two-step conversion occurs that includes the formation of intermediate compounds C18 (E,E)-farnesylacetone (from TMTT) and C13 (E)-geranylacetone (from DMNT) [PMID 21088219]. CYP82G1 appears to be relatively specific for these two substrates because enzyme assays performed in yeast with several different structural isomers and related compounds, such as (3R)-linalool did not lead to product formation [PMID 21088219]. Both TMTT and DMNT have been implicated in plant defense and plant communication in a number of other species. Arabidopsis makes no, or only marginal levels of, DMNT in planta likely due to the apparent absence of a nerolidol synthase enzyme (see DMNT biosynthesis). However, TMTT is produced by Arabidopsis, particularly in some biotic stress situations. For example, leaf damage by the specialist herbivore pest Pieris rapae can lead to TMTT production which then attracts the parasitoid wasp Cotesia rubecula that feeds on P. rapae larvae to reduce the damage they inflict[PMID 11710601]. This is consistent with the observation that CYP82G1 transcript levels are increased in inflorescences and leaves following insect feeding. In addition, there is evidence that transcript levels for CYP82G1 are elevated in response to a fungal elicitor and infection with Pseudomonas syringae pv. tomato str. DC3000 [PMID 21088219]. Several lines of evidence suggest that multiple layers of regulation contribute to the control of CYP82G1 and the biosynthesis of TMTT. For example, CYP82G1 has a high transcription coexpression coefficient with the upstream enzyme in the pathway, GES, CYP82G1 transcripts may be stabilized by elicitor treatment, and TMTT production depends, in an unknown way, on the jasmonate-signalling associated F-box protein COI1 [PMID 21088219].

Genes (2): TPS04, CYP82G1

This is the pathway (E,E)-4,8,12-trimethyltrideca-1,3,7,11-tetraene biosynthesis

Identifier: PWY-6668
Pathway class: Terpenoid Biosynthesis
References: PMID 16786318, 18398052, 10952311, 11710601, 21088219

Summary:
Supporting evidence for this pathway in Arabidopsis thaliana col: Enzyme(s) that catalyzes one or more of the key reactions in this pathway were predicted in Arabidopsis thaliana col. Summary from MetaCyc: General Background (3E,7E)-4,8,12-trimethyltrideca-1,3,7,11-tetraene (TMTT) is a volatile homoterpene implicated in attracting pollinators or defending against heribivores in many plant species including Phaseolus lunatus (lima bean), Arabidopsis thaliana, and Solanum lycopersicum (tomato)" [PMID 18842097, 21088219, 10952311, 16786318, 11710601]. In some cases, this volatile compound can participate in tritrophic interactions. For example, in Arabidopsis thaliana leaf damage by the specialist herbivore pest Pieris rapae can lead to TMTT production which then attracts the parasitoid wasp Cotesia rubecula to feed on Pieris rapae larvae and to reduce herbivore-induced damage [PMID 11710601]. About This Pathway The GGPP isoprenoid precursor to this pathway is first acted on by a terpene synthase to form (6E,10E)-geranyllinalool. TMTT is synthesized next through the activity of a cytochrome p450 monooxygenase, but, the exact mechanism of enzyme action is still being investigated. For instance, it is possible that CYP82G1, a p450 enzyme from Arabidopsis, may promote the direct transformation of (6E,10E)-geranyllinalool to TMTT with the concomittant release of but-3-en-2-one as depicted in this pathway diagram. However, this reaction is labeled a "hypothetical" because the formation of but-3-en-2-one has not been detected in yeast overexpressing CYP82G1. It is also possible that a two-step conversion may occur that includes the formation of intermediate C-18 compound (E,E)-farnesylacetone, but this intermediate has also not been observed in yeast studies using CYP82G1 nor did it act as a good substrate for that enzyme [PMID 21088219]. However, (E,E)-farnesylacetone has been detected to exist in numerous plant species such as Commiphora parvifolia and Salvia hierosolymitana [PMID 20335939, 19935471]. Several researchers have examined this (6E,10E)-geranyllinalool to TMTT chemical conversion in different plants (see refs in [PMID 21088219]), but further work will be required to clarify the exact manner in which the final step of this pathway is executed. Several lines of evidence suggest that multiple layers of regulation contribute to the control of CYP82G1 and the biosynthesis of TMTT. For example, GES and CYP82G1 both have increased transcript levels in response to treatment with a fungal peptide elicitor [PMID 21088219]. Also, interestingly, mutants that lack CYP82G1 fail to make TMTT but do not accumulate its precursor (6E,10E)-geranyllinalool suggesting that some sort of feedback inhibition may control the flux into this pathway [PMID 21088219]. In addition, TMTT production depends, in an unknown way, on the jasmonate-signalling associated F-box protein COI1 [PMID 21088219].
